SEED subsystem: Salicylate ester degradation

Xu Y, Yan DZ, Zhou NY. Related Articles, Links
Heterologous expression and localization of gentisate transporter Ncg12922 from Corynebacterium glutamicum ATCC 13032.
Biochem Biophys Res Commun. 2006 Jul 28;346(2):555-61.

Matera I, Ferraroni M, Burger S, Stolz A, Briganti F. Related Articles, Links
Preliminary crystallographic analysis of salicylate 1,2-dioxygenase from Pseudaminobacter salicylatoxidans.Acta Crystallograph Sect F Struct Biol Cryst Commun. 2006 Jun 1;62(Pt 6):553-5. Epub 2006 May 31